References for The Ivermectin (IVM) Family (TC 8.C.5)
=====================================================

Fuse, T., T. Kita, Y. Nakata, F. Ozoe, and Y. Ozoe. (2016). Electrophysiological characterization of ivermectin triple actions on Musca chloride channels gated by l-glutamic acid and γ-aminobutyric acid. Insect Biochem Mol Biol 77: 78-86. [Epub: Ahead of Print]
Reyes-Guerrero, D.E., V. Jiménez-Jacinto, R.A. Alonso-Morales, M.&.#.1.9.3.;. Alonso-Díaz, J. Maza-Lopez, R. Camas-Pereyra, A. Olmedo-Juárez, R.I. Higuera-Piedrahita, and M.E. López-Arellano. (2023). Assembly and Analysis of Transcriptome as a Tool for the Knowledge of Ivermectin Resistance Mechanisms. Pathogens 12:.